# Gpld1, glycosylphosphatidylinositol specific phospholipase D1 (Rattus norvegicus)

Lipid-related gene in the LIPID MAPS Proteome Database (LMP013066). Gene ID 291132. UniProt Q8R2H5.

Alternate names: phosphatidylinositol-glycan-specific phospholipase D; GPI-PLD; PI-G PLD; GPI-specific phospholipase D; glycoprotein phospholipase D; glycosylphosphatidylinositol phospholipase D; glycosyl-phosphatidylinositol-specific phospholipase D;
Map Location: 17p11
EC Number: 3.1.4.50
Summary: an enzyme that is involved in insulin signaling pathways and is regulated by insulin [RGD, Feb 2006]
Catalytic Activity: 6-(alpha-D-glucosaminyl)-1-phosphatidyl-1D- myo-inositol + H(2)O = 6-(alpha-D-glucosaminyl)-1D-myo-inositol + phosphatidate.
Function: This protein hydrolyzes the inositol phosphate linkage in proteins anchored by phosphatidylinositol glycans (GPI-anchor) thus releasing these proteins from the membrane.
Ptm: Glycosylated
Similarity: Belongs to the GPLD1 family
Similarity: Contains 7 FG-GAP repeats
Subcellular Location: Secreted. Note=Associated with the High- Density Lipoproteins (HDL)
Subunit: Monomer
KEGG pathways: Glycosylphosphatidylinositol(GPI)-anchor biosynthesis
GO function: glycosylphosphatidylinositol phospholipase D activity (IDA); sodium channel regulator activity (ISS)
GO process: cell migration involved in sprouting angiogenesis (ISS); cellular response to calcium ion (IDA); cellular response to cholesterol (ISS); cellular response to drug (ISS); cellular response to inorganic substance (IDA); cellular response to insulin stimulus (ISS); cellular response to iron(II) ion (IDA); cellular response to pH (ISS); cellular response to triglyceride (ISS); chondrocyte differentiation (ISS); complement receptor mediated signaling pathway (ISS); GPI anchor release (ISS); insulin receptor signaling pathway (ISS); negative regulation of cell proliferation (ISS); negative regulation of triglyceride catabolic process (ISS); ossification (ISS); phosphatidylcholine metabolic process (ISS); positive regulation of alkaline phosphatase activity (ISS); positive regulation of apoptotic process (ISS); positive regulation of cytolysis (ISS); positive regulation of endothelial cell migration (ISS); positive regulation of glucose metabolic process (ISS); positive regulation of high-density lipoprotein particle clearance (ISS); positive regulation of insulin secretion involved in cellular response to glucose stimulus (ISS); positive regulation of membrane protein ectodomain proteolysis (ISS); positive regulation of secretion (ISS); positive regulation of triglyceride biosynthetic process (ISS); regulation of cellular response to insulin stimulus (ISS); response to glucose (ISS); transepithelial transport (ISS)
GO component: cytoplasm (ISS); extracellular space (IDA); high-density lipoprotein particle (IEA); intracellular membrane-bounded organelle (ISS); proteinaceous extracellular matrix (ISS)
Domains: FG-GAP repeat; Glycoprotein phospholipase D; Integrin alpha beta-propellor; Phospholipase C/D